EC 2.1.1.308: cytidylyl-2-hydroxyethylphosphonate methyltransferase

Class: Transferases (EC 2.-.-.-) > Transferring one-carbon groups (EC 2.1.-.-) > Methyltransferases (EC 2.1.1.-)
Reaction catalysed:
- cytidine 5'-{[hydroxy(2-hydroxyethyl)phosphonoyl]phosphate} + AH2 + 2 S-adenosyl-L-methionine = cytidine 5'-({hydroxy[(S)-2-hydroxypropyl]phosphonoyl}phosphate) + 5'-deoxyadenosine + L-methionine + A + S-adenosyl-L-homocysteine + 2 H(+)
Rhea reactions: cytidine 5'-{[hydroxy(2-hydroxyethyl)phosphonoyl]phosphate} + AH2 + 2 S-adenosyl-L-methionine = cytidine 5'-({hydroxy[(S)-2-hydroxypropyl]phosphonoyl}phosphate) + 5'-deoxyadenosine + L-methionine + A + S-adenosyl-L-homocysteine + 2 H(+) (RHEA:59072)
Comments:
- Requires cobalamin.
- The enzyme, isolated from the bacterium Streptomyces wedmorensis, is involved in fosfomycin biosynthesis.
- It is a radical S-adenosyl-L-methionine (SAM) enzyme that contains a [4Fe-4S] center and a methylcob(III)alamin cofactor.
- The enzyme uses two molecues of SAM for the reaction.
- One molecule forms a 5'-deoxyadenosyl radical, while the other is used to methylate the cobalamin cofactor.
- The 5'-deoxyadenosyl radical abstracts a hydrogen from the C2 position of cytidine 5'-{[(2-hydroxyethyl)phosphonoyl]phosphate} forming a free radical that reacts with the methyl group on methylcob(III)alamin at the opposite side from SAM and the [4Fe-4S] cluster with inversion of configuration to produce the (S)-isomer of the methylated product and cob(III)alamin.
- Both the [4Fe-4S] cluster and the cob(III)alamin need to be reduced by an unknown factor(s) before the enzyme could catalyze another cycle.
Cofactors recorded on its proteins: [4Fe-4S] cluster (1), methylcob(III)alamin (1)
Pathways recorded on its proteins:
- Antibiotic biosynthesis; fosfomycin biosynthesis (1)

Swiss-Prot proteins (1 in 1 organisms):
- Streptomyces wedmorensis: fom3 (Q56184)
